Complex: SNARE complex (Stx5, Ykt6, Gosr1, Bet1)
Species: Rattus norvegicus
Database: CORUM
Description: SNARE (N-ethylmaleimide-sensitive factor attachment protein receptor) complexes are responsible for membrane fusion in the secretory pathway.
Functions: protein binding; protein transport; protein transporter activity; intra-Golgi vesicle-mediated transport; vesicle fusion; synaptic vesicle transport; synaptic vesicle exocytosis; Golgi apparatus; endosome
Purification: coimmunoprecipitation
Reference: PMID 14742712

Subunits (4):
- Bet1l (Bet1 golgi vesicular membrane trafficking protein-like): BET1-like protein
- Gosr1 (golgi SNAP receptor complex member 1): Golgi SNAP receptor complex member 1
- Stx5 (syntaxin 5): Syntaxin-5
- Ykt6 (YKT6 vesicular SNARE protein): Synaptobrevin homolog YKT6
